Possible Homo sapiens genes, matched automatically to the figure's text: TSC1, TSC2, RHEB

Caption: (A) When glucose is present, it is metabolised by glycolysis to FBP, which binds to aldolase and the v-ATPase at the lysosomal surface – , preventing the interaction of LKB1, AXIN, and AMPK on the lysosome. If amino acids are present (most likely within the lysosomal lumen ), they activate the Ragulator complex, converting the RagA or RagB partner of the Rag heterodimer into its active GTP-bound form and recruiting mTORC1 to the lysosome because of the interaction between Raptor and RagA/B:GTP. If growth factors are also present, they activate the Akt pathway, inactivating the TSC1:TSC2 complex and promoting conversion of the small G protein Rheb into its active GTP-bound form. This further activates mTORC1, promoting biosynthesis and cell growth. Under these conditions, LKB1 is present as a complex with Axin in the cytoplasm, whereas AMPK may be partly cytoplasmic and partly lysosomal, and the latter location requires the N-terminal myristoylation of the β subunit. (B) When glucose is absent, FBP is no longer bound to aldolase and the latter may dissociate from the v-ATPase, at least in budding yeast. This allows a ternary complex of LKB1, AXIN, and AMPK to bind to the v-ATPase and the Ragulator complex, preventing activation of mTORC1. The proximity of LKB1 and AMPK also causes phosphorylation and activation of the latter. AMPK then phosphorylates Raptor (triggering 14-3-3 binding and preventing re-activation of mTORC1) and also TSC2, antagonising activation of mTORC1 by growth factors. AMPK also phosphorylates other targets that promote alternate catabolic pathways while inhibiting anabolic pathways. AMPK, AMP-activated protein kinase; FBP, fructose-1,6-bisphosphate; v-ATPase, vacuolar ATPase.
Paper: AMP-activated protein kinase – not just an energy sensor. David Grahame Hardie, et al. F1000Res. 2017;6:1724. PMC5615778, F2
Pathway figure: Working model for sensing of glucose availability by AMPK and its potential interactions with the mTORC1 signalling pathway at the lysosome
